(N(2),N(2),N(7))-trimethyl-GMP (cpd40451) in ModelSEED biochemistry

formula C13H19N5O8P, charge -1; SMILES CN(C)c1nc2c(c(=O)[nH]1)[n+](C)cn2[C@@H]1O[C@H](COP(=O)([O-])[O-])[C@@H](O)[C@H]1O; InChIKey ZKNRLOCMOKOKHW-WOUKDFQISA-M

Synonyms: 2,2,7-trimethylguanosine 5'-phosphate(1-); N,N,7-trimethyl-5'-O-phosphonatoguanosine

ChEBI 74434

Formed in:
- H2O + a 5'-end (N(2),N(2),N(7)-trimethyl 5'-triphosphoguanosine)-purine ribonucleoside in mRNA <=> 2 H+ + (N(2),N(2),N(7))-trimethyl-GMP + a 5'-end diphospho-(purine-ribonucleoside) in mRNA (rxn50608)
- H2O + a 5'-end (N(2),N(2),N(7)-trimethyl 5'-triphosphoguanosine)-(ribonucleoside) in mRNA <=> 2 H+ + (N(2),N(2),N(7))-trimethyl-GMP + a 5'-end diphospho-ribonucleoside in mRNA (rxn55852)